Mitochondrial pathway: Complex II
Species: Homo sapiens
Database: MitoCarta3.0 (Rath et al. 2021, PMID:33174596)
Parent terms: is a OXPHOS
Child terms with annotated genes: CII subunits (4); CII assembly factors (4)

CII subunits (4):
SDHA, SDHB, SDHC, SDHD

CII assembly factors (4):
- SDHAF3 (succinate dehydrogenase complex assembly factor 3)
- SDHAF4 (succinate dehydrogenase complex assembly factor 4)
- SDHAF2 (succinate dehydrogenase complex assembly factor 2)
- SDHAF1 (succinate dehydrogenase complex assembly factor 1)
